Pathway figure: Designed biotransformation pathway
Paper: Multi-Step Enzymatic Synthesis of 1,9-Nonanedioic Acid from a Renewable Fatty Acid and Its Application for the Enzymatic Production of Biopolyesters. Hyun-Ju Lee, et al. Polymers (Basel). 2019 Oct;11(10):1690. PMC6835665, Scheme 1

Caption: Designed biotransformation pathway. Oleic acid (1) is converted into n-nonanoic acid (5) and 1,9-nonanedioic acid (azelaic acid) (8) via 9-hydroxynonanoic acid (6) by cascade enzymes. The biotransformation pathway was constructed based on our previous studies [,,].
